CRP: pathway-derived functional interactions
Reactome functional interaction network. Organism: Homo sapiens.

CRP acts on [activation] C1R, C1S, IGHG1, IGHG2, IGHG3, IGHG4, IGHV, IGHV1-2, IGHV1-46, IGHV1-69, IGHV2-5, IGHV2-70, IGHV3-11, IGHV3-13, IGHV3-23, IGHV3-30, IGHV3-33, IGHV3-48, IGHV3-53, IGHV3-7, IGHV3-9, IGHV4-34, IGHV4-39, IGHV4-59, IGHV7-81, IGKC, IGKV1-12, IGKV1-16, IGKV1-17, IGKV1-33, IGKV1-39, IGKV1-5, IGKV1D-12, IGKV1D-16, IGKV2-29, IGKV2-30, IGKV2D-28, IGKV2D-30, IGKV2D-40, IGKV3-11, IGKV3-15, IGKV3-20, IGKV3D-20, IGKV4-1, IGKV5-2, IGLC1, IGLC2, IGLC3, IGLC6, IGLC7, IGLV, IGLV1-40, IGLV1-44, IGLV1-47, IGLV1-51, IGLV2-11, IGLV2-14, IGLV2-23, IGLV2-8, IGLV3-1, IGLV3-19, IGLV3-21, IGLV3-25, IGLV3-27, IGLV6-57, IGLV7-43, V1-11, V1-13, V1-16, V1-20, V1-3, V1-5, V1-7, V1-9, V2-11, V2-15, V2-17, V2-19, V2-8, V3-2, V3-3, V3-4, V4-1, V4-2, V4-6, V5-1, V5-4, V5-6.
CRP is functionally linked, without direction, to [same complex, same reaction] C1QA, C1QB, C1QC.